(R)-mevalonate biosynthesis in Saccharolobus islandicus (strain Y.G.57.14 / Yellowstone #1) (Sulfolobus islandicus)

Class: Metabolic intermediate biosynthesis

Sub-pathway: (R)-mevalonate from acetyl-CoA
Step 2 of 3: Hydroxymethylglutaryl-CoA synthase, gene YG5714_1591, UniProt C3NEW4, EC 2.3.3.10
  acetoacetyl-CoA + acetyl-CoA + H2O => (3S)-3-hydroxy-3-methylglutaryl-CoA + CoA + H(+) [RHEA:10188]
  Evidence for the pathway: by sequence model
